Type: protein
Organism: Homo sapiens

Curated causal relations that act on it:
- [this protein] ([this protein]) down-regulates the activity of [this protein] by phosphorylation at Thr908 (INLAKGDtGEATRHA), Thr919 (TRHARETtNMKTQTV).
  Evidence (PMID 24214986; Chlorocebus aethiops): We demonstrate by mass spectrometry that Thr-178 and Thr-184 in the kinase domain activation loop and two threonines in the loop 2 region of the motor domain are autophosphorylated (Thr-908 and Thr-919)   Thus, the phosphorylation sites in loop 2 (Thr-908 and Thr-919) are likely responsible for the down-regulation of [this protein] motor activity observed in our current and previous work

Regulated entity: MYO3A
Identifier: Q8NEV4
Protein name: Myosin-IIIa